Curated chemical-gene interactions, Comparative Toxicogenomics Database
Organism: Homo sapiens

Interactions in context:
- the compound binds to and results in increased activity of ESR1 protein (PMID 33049310)
- the compound binds to and results in increased activity of ESR2 protein (PMID 33049310)
- the compound binds to and results in increased activity of NR1I2 protein (PMID 33049310)
- the compound binds to and results in increased activity of PPARG protein (PMID 33049310)
- the compound binds to and results in decreased activity of THRB protein (PMID 33049310)

Compound: dodecylamine (MeSH C003935)
